SNARE complex (Cplx2, Snap25, Stx2, Vamp2)
Organism: Rattus norvegicus
Source: CORUM 5.0

Subunits:
1. Cplx2
2. Snap25
3. Stx2
4. Vamp2